FOXK2 (Homo sapiens): relations recorded in Comparative Toxicogenomics Database
This database curates links between chemicals and genes. Its gene-to-gene pairs are inferred by rule, often only because both genes are linked to the same chemical, so the cited papers may not show a direct effect.

FOXK2 has its expression controlled by RARA [PMID 12075115].
FOXK2 is affected by (-)-demecolcine [PMID 23649840]; 17beta-estradiol [PMID 22574217, 23019147, 31614463]; Arsenic [PMID 25304211]; Dioxins [PMID 32522586]; FR900359 [PMID 37730182]; Nor-9-carboxy-delta9-THC [PMID 30521419]; Vincristine [PMID 23649840]; all-trans-retinoic acid [PMID 33167477]; benzo[a]pyrene diol epoxide I [PMID 19150397]; bisphenol A [PMID 21786754, 25181051, 30903817, 31601247, 33670352]; caffeine [PMID 35688186]; carbamazepine [PMID 25979313]; coumarin [PMID 35688186]; cyclosporin A [PMID 19770486, 20106945, 25562108]; dicrotophos [PMID 28302478]; doxorubicin [PMID 29803840]; lead(0) [PMID 31636367]; methotrexate [PMID 24449571]; paracetamol [PMID 22230336, 29067470, 33387578]; phenobarbital [PMID 19159669, 23091169]; retinoid [PMID 12075115]; sunitinib [PMID 31533062]; theophylline [PMID 16083514]; urethane [PMID 28818685]; valproic acid [PMID 29154799].